MNXR167519: reaction in the MetaNetX namespace

Reaction: N-(acetyl)-sphing-4-enine + 1-(9Z-octadecenoyl)-2-hexadecanoyl-sn-glycero-3-phosphocholine = 1-hexadecanoyl-N-(acetyl)-sphing-4-enine + 1-(9Z-octadecenoyl)-sn-glycero-3-phosphocholine
Mass and charge balanced.
Compounds:
- N-(acetyl)-sphing-4-enine (MNXM1107513; chebi:46979), C20H39NO3, charge 0, SMILES CCCCCCCCCCCCC/C=C/[C@@H](O)[C@H](CO)NC(C)=O
- 1-(9Z-octadecenoyl)-2-hexadecanoyl-sn-glycero-3-phosphocholine (MNXM69657; chebi:74667), C42H82NO8P, charge 0, SMILES CCCCCCCC/C=C\CCCCCCCC(=O)OC[C@H](COP(=O)([O-])OCC[N+](C)(C)C)OC(=O)CCCCCCCCCCCCCCC
- 1-hexadecanoyl-N-(acetyl)-sphing-4-enine (MNXM145586; chebi:76077), C36H69NO4, charge 0, SMILES CCCCCCCCCCCCC/C=C/[C@@H](O)[C@H](COC(=O)CCCCCCCCCCCCCCC)NC(C)=O
- 1-(9Z-octadecenoyl)-sn-glycero-3-phosphocholine (MNXM728252; chebi:28610), C26H52NO7P, charge 0, SMILES CCCCCCCC/C=C\CCCCCCCC(=O)OC[C@@H](O)COP(=O)([O-])OCC[N+](C)(C)C

The same reaction in each source database:
- Rhea 38763: 1-(9Z-octadecenoyl)-2-hexadecanoyl-sn-glycero-3-phosphocholine + N-(acetyl)-sphing-4-enine = 1-hexadecanoyl-N-(acetyl)-sphing-4-enine + 1-(9Z-octadecenoyl)-sn-glycero-3-phosphocholine
